CLOCK (clock circadian regulator)
Homo sapiens, iPTMnet

Substrates (acetylation sites) (1):
- ASS1 (argininosuccinate synthase 1): K165 (UniProt); K176 (UniProt); PMID 28985504
